# MMP10
Type: protein
Organism: Homo sapiens
Identifier: P09238
Protein name: Stromelysin-2

Curated causal relations that act on it:
1. FOXC1 (Forkhead box protein C1) increases the expression of MMP10 by transcriptional regulation.
  Evidence (PMID 31650548): Therefore, FOXC1 is strongly suggested as a pro-metastatic gene in CRC by transcriptionally activating MMP10, SOX4 and SOX13 MMP10 was demonstrated as the direct target and mediator of FOXC1.
2. USP6 (Ubiquitin carboxyl-terminal hydrolase 6) increases the expression of MMP10 by transcriptional regulation (indirect).
  Evidence (PMID 20418905; Homo sapiens): In this study we show that tre17 is sufficient to induce expression of mmp-9 and mmp-10, in a manner requiring its usp activity, but not its ability to bind arf6. Tre17 induces transcription of mmp-9 through activation of nuclear factor-kappab (nf-kappab), mediated in part by the gtpase rhoa and its effector kinase, rock.
3. WNT7A (Protein Wnt-7a) increases the expression of MMP10 by transcriptional regulation.
  Evidence (PMID 29549123; Homo sapiens, 5637 cell): We first proved that Wnt7a activated the canonical Wnt pathway through direct regulation of the MMP10 gene.
4. Vincristine sulfate (chemical) down-regulates the activity of MMP10 by chemical inhibition.
  Evidence (PMID 30599272; Homo sapiens): Vincristine is commonly administered as an effective anti-brain tumor drug. Vincristine treatment also impaired the microtubule-associated protein tubulin, and fibronectin, and downregulated MMP10 activity.
5. ZNF267 (Zinc finger protein 267) represses the expression of MMP10 by transcriptional regulation.
  Evidence (PMID 16054593; Homo sapiens, HEK-293 cell): Furthermore, ZNF267 binds to the MMP-10 promoter region as demonstrated by chromatin immunoprecipitation assays. In conclusion, our results suggest that ZNF267 as a negative transcriptional regulator of MMP-10